A drug group

## Class
  Antibacterial
  DG01550  Quinolone

The drug group described above: Nalidixic acid
KEGG drug group DG00630

## Members
  D00183  Nalidixic acid (JP18/USP/INN)
  D05110  Nalidixate sodium (USAN)

## Comment
  ATC code: J01MB02
